# The Transmembrane and TPR Repeat-containing Protein 3 (TMTC3) Family (TC 8.A.95)

Transporter Classification Database family. Class 8: Accessory Factors Involved in Transport; subclass 8.A: Auxiliary transport proteins.

The Transmembrane and TPR Repeat-containing Protein 3 (TMTC3) Family The human protein is involved in the positive regulation of proteasomal protein degradation in the endoplasmic reticulum (ER) and the control of the ER stress response (Racapé et al. 2011). Additionally, it co-localizes with the GABA transporter, VGAT, in the presynaptic neuronal membrane where it plays a role in regulation of GABAergic inhibitory synapses. Mutations in humans, rats and flies give rise to efects in neuronal migration that cause brain malformations, which are associated with intellectual disability and epilepsy (Farhan et al. 2017). These mutations can also give rise to cobblestone lissencephaly (COB), a severe brain malformation in which overmigration of neurons and glial cells into the arachnoid space results in the formation of cortical dysplasia (Jerber et al. 2016).